jasmine oil
Homo sapiens, Comparative Toxicogenomics Database, MeSH C054862

Jasmine oil results in increased expression of mRNA:
- ABCB1, CYP2B6, CYP3A4, NR1I2 (PMID 30071242)

Interactions in context:
- NR1I2 protein affects the reaction [jasmine oil results in increased expression of CYP3A4 mRNA] (PMID 30071242)
- jasmine oil inhibits the reaction [Rifampin results in increased expression of NR1I2 mRNA] (PMID 30071242)
